mppA
Escherichia coli K-12 MG1655, RegulonDB 14.5

Location: 1393227-1394840, forward strand
Promoter sequences: the transcription start is the capital letter

Genes in order:
1. mppA (b1329): murein tripeptide ABC transporter periplasmic binding protein

Transcription units:
- mppA; repressed by PgrR. Weak evidence.
